diacylglyceryl-N,N,N-trimethylhomoserine (18:1(11Z)/18:1(9Z)) (cpd30263) in ModelSEED biochemistry

Formed in:
- 3 S-Adenosyl-L-methionine + diacylglycerolhomoserine (18:1(11Z)/18:1(9Z)) <=> 3 S-Adenosyl-homocysteine + 3 H+ + diacylglyceryl-N,N,N-trimethylhomoserine (18:1(11Z)/18:1(9Z)) (rxn35138)
Consumed in:
- 2 NADH + O2 + 2 H+ + diacylglyceryl-N,N,N-trimethylhomoserine (18:1(11Z)/18:1(9Z)) <=> 2 H2O + 2 NAD + diacylglyceryl-N,N,N-trimethylhomoserine (18:1(11Z)/18:2(9Z,12Z)) (rxn34938)